Protein complexes predicted from mass spectrometry experiments, hu.MAP 3.0, confidence level 3 of 6 (1 is the highest)
Organism: Homo sapiens

Complex 08641.1: KPNA3, KPNA4, NEMP1, RGPD8, RCC1, NUP214, RANBP1, RANGAP1, RANBP2, B2M, SUMO2, RAN, SUMO1, UBE2I, KPNB1, CDCA2, POM121, Q99666, NUSAP1
Complex 08642.1: TOM1L1, PLAC9, CUEDC1
Complex 08643.1: ZFP1, ZBTB33, TRIML2
Complex 08644.1: LY86, DTWD1, ADAMTS14, LTBP3
Complex 08645.1: VIPR1, ATP5MJ, APH1A, TLCD1
Complex 08646.1: TNRC6A, TNRC6B
Complex 08647.1: EPB41L2, EPB41, CWC27, NAF1, EPB41L1, CWC22, EPB41L3
Complex 08648.1: BRI3BP, ALG3, SIGMAR1, PIGU
Complex 08649.1: EFCAB7, TTC23L
Complex 08650.1: TACSTD2, CYP8B1
Complex 08651.1: GDF9, DDR1, PCDHGA6
Complex 08652.1: CAVIN1, CAVIN3, TRPM7, TMEM147, MRFAP1
Complex 08653.1: PLA2G10, TDP2, G6PD, SPIDR, ZSWIM7, SWSAP1
Complex 08654.1: POLA1, PRIM1, PRIM2, POLA2, PRMT2IP
Complex 08655.1: ATPAF1, TATDN1, MRM2
Complex 08656.1: LRRC36, ZNF548
Complex 08657.1: TXNL1, PSMC1, NCOA4
Complex 08658.1: TTI1, BRAT1, THADA, DNAAF5
Complex 08659.1: HNRNPA2B1, SCAF8
Complex 08660.1: NDUFB2, MT-ND3, NDUFV3, FAM185A, SSMEM1
Complex 08661.1: CLSTN1, B4GALNT1, CNTNAP3
Complex 08662.1: MMUT, NARS2
Complex 08663.1: C12orf43, ESF1
Complex 08664.1: TGFBR2, RELT, FMN2
Complex 08665.1: MAPK14, RNF138, RHBDF1, MKNK1, DUSP16, MKNK2
Complex 08666.1: RABGGTB, INPP5A, PGBD5, PPP1R16A
Complex 08667.1: YLPM1, ZNF638, CCDC70, NCOA5, SLTM
Complex 08668.1: SLC12A8, B7WP89, ACKR5, TTK, LIMK2, HSD11B2, LIPE, MEST, ABHD17C, UBE3B, PLPP6, DTWD1, CLMN, COQ6, PEX16
Complex 08669.1: ARHGEF35, C16orf96, GRB2, SOS2, ARHGEF5, GAREM2, GLS2
Complex 08670.1: CAPN8, CAPNS1, CAPN1, CAPN2
Complex 08671.1: SRP54, NSUN4
Complex 08672.1: TP53I11, SLC25A17, ATP9B, TSPAN8, MGAT2, SNX19, NSUN5, SLC30A3
Complex 08673.1: AIFM1, TXN, AK2, GFER, TOR1AIP1, CHCHD4, CAMTA1
Complex 08674.1: HLA-DQA2, HLA-DQA1, TMEM219, DOP1B
Complex 08675.1: PRPF40A, RBM25, SRSF11, ARGLU1, PUF60, SRRM2
Complex 08676.1: POLA1, PRIM1, PRIM2, POLA2, NLGN4Y
Complex 08677.1: HOXC4, HOXB5, SRC
Complex 08678.1: TLDC2, ATP6V1G1, RAPGEF3, ATP6V1G2, VDR, ATP6V1B1, ATP6V1B2, ATP6V1C1, ATP6V1E1, ATP6V1A, TCIRG1, ATP6V1F, ATP6V0D2, ATP6V1C2, NCOA7, ATP6V1E2, ATP6V1G3, ROGDI, TBC1D24, DMXL1, WDR7, ATP6V1D
Complex 08679.1: UMAD1, CHMP2A, CHMP1B, PDCD6IP, CHMP6, TSG101, CHMP4A, CHMP4B, CHMP1A, CHMP5, CHMP2B, CHMP3
Complex 08680.1: PTAFR, EIF2B2, EIF2B5, EIF2B1, GMPPA, EXOG
